NEFM: innate immunity interactions
Curated in InnateDB. Organism: Homo sapiens.

NEFM interacts with Stat3 (physical association). pull down, epithelial cell, embryonic kidney cell line, PMID 24013128